Complex: Neuromedin-K receptor
Species: Homo sapiens
Database: CORUM
Description: Tachykinins and their cognate receptors, neurokinin receptors (NKs) including NK1, NK2, and NK3 play vital roles in regulating various physiological processes including neurotransmission, nociception, inflammation, smooth muscle contractility, and stimulation of endocrine and exocrine gland secretion. This study showed that NKs were co-expressed in some cells. However, different from NK3, which only forms homodimerization, NK1 and NK2 receptors form heterodimers (PMID: 37968728).
Synonyms: TACR3 homodimer
Functions: G protein-coupled receptor signaling pathway; tachykinin receptor signaling pathway
Drugs: Fezolinetant is a highly selective antagonist for the NK3R used as nonhormonal treatment for menopausal hot flashes (PMID: 37541194).
Cell line: HEK293 cells
Purification: coimmunoprecipitation
Reference: PMID 37968728

Subunits (1):
- TACR3 (tachykinin receptor 3): Neuromedin-K receptor; 2 copies
